MNXR187737: reaction in the MetaNetX namespace

Reaction: RH (MNXM730255) + Cbi(II) (MNXM746334) = [corrinoid adenosyltranferase]-cob(II)inamide (MNXM743830)
Not balanced or not checked.
Compounds:
- RH (MNXM730255; seedM:cpd11855), *, charge 0, SMILES [*]
- Cbi(II) (MNXM746334; seedM:cpd33817), C48H71CoN11O8, charge 0, SMILES CC1=C2N3C(=C(CCC(N)=O)[C@]2(C)CC(N)=O)C=C2[N+]4=C(C(C)=C5N6[C@H]([C@H](CC(N)=O)[C@@]5(C)CCC(=O)NC[C@@H](C)O)[C@]5(C)[N+](=C1[C@@H](CCC(N)=O)[C@]5(C)CC(N)=O)[Co-2]364)[C@@H](CCC(N)=O)C2(C)C
- [corrinoid adenosyltranferase]-cob(II)inamide (MNXM743830; metacycM:CPD-20906), C48H72CoN11O8*, charge 1, SMILES [*].CC1=C2N3[C@H]([C@H](CC(N)=O)[C@@]2(C)CCC(=O)NC[C@@H](C)O)[C@]2(C)[N+]4=C(C(C)=C5[N+]6=C(C=C7[N+](=C1[C@@H](CCC(N)=O)C7(C)C)[Co-2]364)[C@@H](CCC(N)=O)[C@]5(C)CC(N)=O)[C@@H](CCC(N)=O)[C@]2(C)CC(N)=O

The same reaction in each source database:
- ModelSEED rxn47961: RH + Cbi(II) = [corrinoid adenosyltranferase]-cob(II)inamide
